hsa-miR-675-3p
Mus musculus, miRTarBase

Content: experimentally tested microRNA to target interactions; genes are those of the organism named

Weak evidence from HITS-CLIP聽, PMID 24038734 (4):
- Ehd3 (EH-domain containing 3)
- Phka1 (phosphorylase kinase alpha 1)
- Kcnq5 (potassium voltage-gated channel, subfamily Q, member 5)
- Thbs1 (thrombospondin 1)
